tetracycline CMT-8
Rattus norvegicus, Comparative Toxicogenomics Database, MeSH C117153

Tetracycline CMT-8 results in decreased expression of protein:
- Mmp13, Mmp8 (PMID 11172683)

Tetracycline CMT-8 results in decreased activity of protein:
- Mmp2, Mmp9 (PMID 11983005)

Tetracycline CMT-8 results in increased expression of protein:
- Lamc2 (PMID 11983005)
